Category: NAD(P)H dehydrogenase (quinone)
Organism: Homo sapiens
Source: UniProt family, family

Members (2):
1. NQO1, NQO2